MNXR104819: Thymidine transport in via sodium symport

Reaction: Na(+) [side 1] + thymidine [side 1] = Na(+) [side 2] + thymidine [side 2]
Mass and charge balanced. Transport between compartments.

The same reaction in each source database:
- BiGG THMDt4 (Thymidine transport in via sodium symport): Sodium [cytosol] + Thymidine C10H14N2O5 [cytosol] = Sodium [extracellular] + Thymidine C10H14N2O5 [extracellular]
- Rhea 69891: thymidine(out) + Na(+)(out) = thymidine(in) + Na(+)(in)
- ModelSEED rxn10892 (thymidine transport in via sodium symport; THMDt4): Thymidine [outside] + Na+ [outside] = Thymidine [inside] + Na+ [inside]
- VMH THMDt4: Sodium [extracellular] + Thymidine [extracellular] => Sodium [cytosol] + Thymidine [cytosol]
- VMH THMDt4pp: Sodium [periplasm] + Thymidine [periplasm] => Sodium [cytosol] + Thymidine [cytosol]
- VMH THMDt4r: Sodium [extracellular] + Thymidine [extracellular] => Sodium [cytosol] + Thymidine [cytosol]
- VMH THMDt4rpp: Sodium [periplasm] + Thymidine [periplasm] => Sodium [cytosol] + Thymidine [cytosol]
